3-deoxy-D-manno-octulosonate biosynthesis in Methylobacterium radiotolerans (strain ATCC 27329 / DSM 1819 / JCM 2831 / NBRC 15690 / NCIMB 10815 / 0-1)

Class: Carbohydrate biosynthesis

Sub-pathway: 3-deoxy-D-manno-octulosonate from D-ribulose 5-phosphate
Step 2 of 3: 2-dehydro-3-deoxyphosphooctonate aldolase, gene kdsA (Mrad2831_0980), UniProt B1LZU2, EC 2.5.1.55
  D-arabinose 5-phosphate + phosphoenolpyruvate + H2O = 3-deoxy-alpha-D-manno-2-octulosonate-8-phosphate + phosphate [RHEA:14053]
  Location: Cytoplasm
  Evidence for the pathway: by sequence model
